# TNFRSF17
Type: protein
Organism: Homo sapiens
Identifier: Q02223
Protein name: Tumor necrosis factor receptor superfamily member 17

Targets:
- TNFRSF17 up-regulates ELK1 (indirect). PMID 10903733
- TNFRSF17 up-regulates JNK (protein family) (indirect). PMID 10903733
- TNFRSF17 up-regulates MAPK10 (indirect). PMID 10903733
- TNFRSF17 up-regulates MAPK11 (indirect). PMID 10903733
- TNFRSF17 up-regulates MAPK12 (indirect). PMID 10903733
- TNFRSF17 up-regulates MAPK13 (indirect). PMID 10903733
- TNFRSF17 up-regulates MAPK14 (indirect). PMID 10903733
- TNFRSF17 up-regulates MAPK8 (indirect). PMID 10903733
- TNFRSF17 up-regulates MAPK9 (indirect). PMID 10903733
- TNFRSF17 up-regulates NfKb-p65/p50 (complex) (indirect). PMID 10903733
- TNFRSF17 up-regulates p38 (protein family) (indirect). PMID 10903733